Pathway figure: Role of RKI-1447 in liver cells and the TLR4/TBK1/IRF3 signaling pathway
Paper: The Effects of RKI-1447 in a Mouse Model of Nonalcoholic Fatty Liver Disease Induced by a High-Fat Diet and in HepG2 Human Hepatocellular Carcinoma Cells Treated with Oleic Acid. Jinshan Wang, et al. Med Sci Monit. 2020;26:e919220-1-e919220-17. PMC7020744, F14
Automatic matches of the figure's words to Homo sapiens gene names (unchecked): RHOA, ROCK1, ROCK2, TLR4, TBK1, IRF3

Caption: Diagram of the role of RKI-1447 in liver cells and the TLR4/TBK1/IRF3 signaling pathway.
